beta-2,3,4,5,6-Pentachlorocyclohexanol (cpd14901) in ModelSEED biochemistry

formula C6H7Cl5O, charge 0, mass 270.0; SMILES O[C@@H]1[C@@H](Cl)[C@H](Cl)[C@@H](Cl)[C@H](Cl)[C@H]1Cl; InChIKey DOMHZVJNLCAZSA-CDRYSYESSA-N

KEGG C16181

Formed in:
- H2O + beta-BHC <=> H+ + Cl- + beta-2,3,4,5,6-Pentachlorocyclohexanol (rxn07484, EC 3.8.1.5)
Consumed in:
- H2O + beta-2,3,4,5,6-Pentachlorocyclohexanol <=> H+ + Cl- + beta-2,3,5,6-Tetrachloro-1,4-cyclohexanediol (rxn07485, EC 3.8.1.5)